iYS1720: Unassigned
Organism: Salmonella pan-reactome
134 reactions and 132 genes.

- Trans-Aconitate ⇌ Cis-Aconitate in the cytosol. Aconitate isomerase (spontaneous) (EC 5.3.3.7), spontaneous (no gene). Rhea 17266, 17268; KEGG R02244; MetaNetX MNXR95382.
- Periplasmic protein disulfide isomerase I (reduced) [periplasm] + Ubiquinone-8 [cytosol] → Periplasmic protein disulfide isomerase I (oxidized) [periplasm] + Ubiquinol-8 [cytosol]. DsbA protein reoxidation reaction (aerobic), encoded by DsbA and DsbB. MetaNetX MNXR97791.
- Protein disulfide isomerase II (oxidized) + 2 Reduced glutathione → Protein disulfide isomerase II (reduced) + Oxidized glutathione in the periplasm. DsbC:glutathione thiotransferase, encoded by DsbC. MetaNetX MNXR97793.
- Fused thiol:disulfide interchange protein (oxidized) + Reduced thioredoxin → Fused thiol:disulfide interchange protein (reduced) + Oxidized thioredoxin in the cytosol. DsbD reductase, encoded by (DsbD and TrxA) or (DsbD and TrxC). MetaNetX MNXR97794.
- Periplasmic disulfide isomerase/thiol-disulphide oxidase (oxidized) + 2 Reduced glutathione → Periplasmic disulfide isomerase/thiol-disulphide oxidase (reduced) + Oxidized glutathione in the periplasm. DsbG:glutathione thiotransferase, encoded by DsbG. MetaNetX MNXR97795.
- Glutaredoxin (oxidized) + 2 Reduced glutathione → Glutaredoxin (reduced) + Oxidized glutathione in the cytosol. Glutaredoxin reductase (EC 1.8.4.2), encoded by GrxC or GrxA or YdhD or GrxB. MetaNetX MNXR100431.
- CO2 + H2O ⇌ H+ + Bicarbonate in the cytosol. HCO3 equilibration reaction (EC 4.2.1.1), encoded by YadF or PSLT046. Rhea 10749, 10748; KEGG R10092, R00132; MetaNetX MNXR100482.
- Oxalureate + Phosphate → Carbamoyl phosphate + Oxamate in the cytosol. Oxamate transcarbamoylase (EC 2.1.3.5), no gene assigned. Rhea 22986, 22985; KEGG R02937; MetaNetX MNXR102236.
- ATP + CO2 + Ammonium ⇌ ADP + Carbamoyl phosphate + 2 H+ in the cytosol. Carbamate kinase (EC 2.7.2.2), encoded by ArcC or None. Rhea 10154, 10152; KEGG R00150; MetaNetX MNXR96482.
- ATP + H2O + Selenide → AMP + Phosphate + Selenophosphate in the cytosol. Selenophosphate synthase (EC 2.7.9.3), encoded by SelD. Rhea 18740, 18739; KEGG R03595; MetaNetX MNXR104322.
- 2 H+ + 2 Superoxide anion → Hydrogen peroxide + O2 in the cytosol. Superoxide dismutase (EC 1.15.1.1), encoded by SodA or SodB. Rhea 20696, 20699; KEGG R00275; MetaNetX MNXR104498. Closed in the default model.
- 2 H+ + 2 Superoxide anion → Hydrogen peroxide + O2 in the periplasm. Superoxide dismutase (EC 1.15.1.1), encoded by SodC or SodC. Rhea 20696, 20699; KEGG R00275; MetaNetX MNXR104498. Closed in the default model.
- Hydrogen peroxide + Reduced thioredoxin → 2 H2O + Oxidized thioredoxin in the cytosol. Hydrogen peroxide reductase (thioredoxin) (EC 1.11.1.15, 1.11.1.16), encoded by ((AhpF and AhpC) or (AhpF and None)) and (TrxC or TrxA). MetaNetX MNXR104815.
- 2 H2O + O2 + Urate → Allantoin + CO2 + Hydrogen peroxide in the cytosol. Uricase (EC 1.7.3.3), no gene assigned. Rhea 30654, 30652; MetaNetX MNXR105159.
- 2 Hydrogen peroxide → 2 H2O + O2 in the cytosol. Catalase (EC 1.11.1.21, 1.11.1.6), encoded by KatE or KatG or None. Rhea 20309, 20310; KEGG R00009; MetaNetX MNXR96455. Closed in the default model.
- O-Acetyl-L-serine + Thiosulfate → Acetate + S-Sulfo-L-cysteine in the cytosol. O-acetyl-L-serine sulfhydrylase (EC 2.5.1.47), encoded by CysM. Rhea 30891, 30893; KEGG R03132; MetaNetX MNXR95415.
- 2 Reduced glutathione + Hydrogen peroxide → Oxidized glutathione + 2 H2O in the cytosol. Glutathione peridoxase (EC 1.11.1.9), encoded by BtuE. Rhea 16833, 16836; KEGG R00274; MetaNetX MNXR100446.
- 2-Hydroxyhepta-2-4-dienedioate ⇌ 2-Oxohept-3-ene-1,7-dioate in the cytosol. 2-hydroxyhepta-2,4-diene-1,7-dioate isomerase, encoded by HpaG. MetaNetX MNXR143163.
- 2-Oxohept-3-ene-1,7-dioate + H2O → 2,4-Dihydroxyhept-2-enedioate in the cytosol. 2-oxo-hept-3-ene-1,7-dioate hydratase (EC 4.2.1.-), encoded by ECW_m2300. KEGG R04132; MetaNetX MNXR143260.
- CoA + Malonate semialdehyde + NAD+ → Acetyl-CoA + CO2 + NADH in the cytosol. Methylmalonate-semialdehyde dehydrogenase (malonic semialdehyde) (EC 1.2.1.18, 1.2.1.27), encoded by None. Rhea 22994, 22993; KEGG R00705; MetaNetX MNXR101665.
- Acetyl-CoA + Tetradecanoyl-CoA (n-C14:0CoA) ⇌ 3-Oxohexadecanoyl-CoA + CoA in the cytosol. Acetyl-CoA C-acyltransferase (tetradecanoyl-CoA) (r) (EC 2.3.1.9, 2.3.1.16, 2.3.1.155), encoded by SSON_2398 or SSON_4018. Rhea 18163, 18164; KEGG R03991; MetaNetX MNXR95203.
- 3-Oxohexadecanoyl-CoA + H+ + NADH ⇌ (S)-3-Hydroxyhexadecanoyl-CoA + NAD+ in the cytosol. 3-hydroxyacyl-CoA dehydrogenase (3-oxohexadecanoyl-CoA) (EC 1.1.1.35, 1.1.1.211), encoded by C_RS22640 or C_RS13690. Rhea 31161, 31160; KEGG R04737; MetaNetX MNXR100548.
- Acetyl-CoA + Decanoyl-CoA (n-C10:0CoA) ⇌ 3-Oxododecanoyl-CoA + CoA in the cytosol. Acetyl-CoA C-acyltransferase (decanoyl-CoA) (r) (EC 2.3.1.9), encoded by SSON_2398 or SSON_4018. MetaNetX MNXR95199.
- 3-Oxododecanoyl-CoA + H+ + NADH ⇌ (S)-3-Hydroxydodecanoyl-CoA + NAD+ in the cytosol. 3-hydroxyacyl-CoA dehydrogenase (3-oxododecanoyl-CoA) (EC 1.1.1.35, 1.1.1.211), encoded by C_RS22640 or C_RS13690. Rhea 31182, 31181; KEGG R04741; MetaNetX MNXR100546.
- Acetyl-CoA + Hexanoyl-CoA (n-C6:0CoA) ⇌ 3-Oxooctanoyl-CoA + CoA in the cytosol. Acetyl-CoA C-acyltransferase (hexanoyl-CoA) (r) (EC 2.3.1.9), encoded by SSON_2398 or SSON_4018. MetaNetX MNXR95197.
- 3-Oxooctanoyl-CoA + H+ + NADH ⇌ (S)-3-Hydroxyoctanoyl-CoA + NAD+ in the cytosol. 3-hydroxyacyl-CoA dehydrogenase (3-oxooctanoyl-CoA) (EC 1.1.1.35, 1.1.1.211), encoded by C_RS22640 or C_RS13690. Rhea 31196, 31198; KEGG R04745; MetaNetX MNXR100544.
- Acetyl-CoA + Butanoyl-CoA ⇌ 3-Oxohexanoyl-CoA + CoA in the cytosol. Acetyl-CoA C-acyltransferase (butanoyl-CoA) (r) (EC 2.3.1.9, 2.3.1.16), encoded by SSON_2398 or SSON_4018. Rhea 31114, 31113; KEGG R01177; MetaNetX MNXR95196.
- 3-Oxohexanoyl-CoA + H+ + NADH ⇌ (S)-3-Hydroxyhexanoyl-CoA + NAD+ in the cytosol. 3-hydroxyacyl-CoA dehydrogenase (3-oxohexanoyl-CoA) (EC 1.1.1.35, 1.1.1.211), encoded by C_RS22640 or C_RS13690. Rhea 31145, 31144; KEGG R04748; MetaNetX MNXR100543.
- Acetyl-CoA + Octanoyl-CoA (n-C8:0CoA) ⇌ 3-Oxodecanoyl-CoA + CoA in the cytosol. Acetyl-CoA C-acyltransferase (octanoyl-CoA) (r) (EC 2.3.1.9, 2.3.1.16), encoded by SSON_2398 or SSON_4018. Rhea 31087, 31089; KEGG R03778; MetaNetX MNXR95198.
- 3-Oxodecanoyl-CoA + H+ + NADH ⇌ (S)-3-Hydroxydecanoyl-CoA + NAD+ in the cytosol. 3-hydroxyacyl-CoA dehydrogenase (3-oxodecanoyl-CoA) (EC 1.1.1.35, 1.1.1.211), encoded by C_RS22640 or C_RS13690. Rhea 31190, 31187; KEGG R04743; MetaNetX MNXR100545.
- 2 Acetyl-CoA ⇌ Acetoacetyl-CoA + CoA in the cytosol. Acetyl-CoA C-acetyltransferase (EC 2.3.1.9), encoded by SSON_2283 or SSON_2398 or SSON_4018. Rhea 21038, 21037; KEGG R00238; MetaNetX MNXR95194.
- Acetoacetyl-CoA + H+ + NADH ⇌ (S)-3-Hydroxybutanoyl-CoA + NAD+ in the cytosol. 3-hydroxyacyl-CoA dehydrogenase (acetoacetyl-CoA) (EC 1.1.1.35), encoded by C_RS22640 or C_RS13690. Rhea 30801, 30802; KEGG R01975; MetaNetX MNXR100541.
- Acetyl-CoA + Dodecanoyl-CoA (n-C12:0CoA) ⇌ 3-Oxotetradecanoyl-CoA + CoA in the cytosol. Acetyl-CoA C-acyltransferase (dodecanoyl-CoA) (r) (EC 2.3.1.9, 2.3.1.16), encoded by SSON_2398 or SSON_4018. Rhea 31093, 31094; KEGG R03858; MetaNetX MNXR95201.
- 3-Oxotetradecanoyl-CoA + H+ + NADH ⇌ (S)-3-Hydroxytetradecanoyl-CoA + NAD+ in the cytosol. 3-hydroxyacyl-CoA dehydrogenase (3-oxotetradecanoyl-CoA) (EC 1.1.1.35, 1.1.1.211), encoded by C_RS22640 or C_RS13690. Rhea 31169, 31167; KEGG R04739; MetaNetX MNXR100547.
- D-2,3-Diketo 4-deoxy-epi-inositol + H2O → 2-Deoxy-5-keto-D-gluconic acid + H+ in the cytosol. D-2,3-Diketo 4-deoxy-epi-inositol dehydratase (EC 3.7.1), encoded by STM4431 and STM4432. MetaNetX MNXR138244.
- Braun apolipoprotein + Phosphatidylethanolamine (dihexadecanoyl, n-C16:0) → 2-Acyl-sn-glycero-3-phosphoethanolamine (n-C16:0) + Lipoprotein in the periplasm. Apolipoprotein N acyltransferase phosphatidylethanolamine periplasm, encoded by Lnt and Lpp. MetaNetX MNXR95783.
- Braun apolipoprotein + Phosphatidylglycerol (dihexadecanoyl, n-C16:0) → 2-Acyl-sn-glycero-3-phosphoglycerol (n-C16:0) + Lipoprotein in the periplasm. Apolipoprotein N acyltransferase phosphatidylglycerol periplasm, encoded by Lnt and Lpp. MetaNetX MNXR95785.
- 2-Amino-4-hydroxy-6-(erythro-1,2,3-trihydroxypropyl)dihydropteridine triphosphate + H2O → 6-carboxy-5,6,7,8-tetrahydropterin + Acetaldehyde + H+ + Inorganic triphosphate in the cytosol. 6-carboxy-5,6,7,8-tetrahydropterin synthase, encoded by PtpS.
- ATP [cytosol] + D-Cysteine [periplasm] + H2O [cytosol] → ADP [cytosol] + D-Cysteine [cytosol] + H+ [cytosol] + Phosphate [cytosol]. D-cysteine uptake via ABC system (periplasm), no gene assigned. MetaNetX MNXR96996.
- 0.748399 L-Alanyl-tRNA(Ala) + 0.130805 L-Arginyl-tRNA(Arg) + 0.272689 L-Asparaginyl-tRNA(Asn) + 0.374015 L-Aspartyl-tRNA(Asp) + 0.017197 L-Cysteinyl-tRNA(Cys) + 0.200228 L-Glutaminyl-tRNA(Gln) + 0.256058 L-Glutamyl-tRNA(Glu) + 1.49896 Glycyl-tRNA(Gly) + 0.067143 L-Histidyl-tRNA(His) + 0.087361 L-Isoleucyl-tRNA(Ile) + 0.206491 L-Leucyl-tRNA(Leu) + 0.311404 L-Lysine-tRNA (Lys) + 0.104726 L-Methionyl-tRNA (Met) + 0.13874 L-Phenylalanyl-tRNA(Phe) + 0.256971 L-Prolyl-tRNA(Pro) + 0.317225 L-Seryl-tRNA(Ser) + 0.349831 L-Threonyl-tRNA(Thr) + 0.087887 L-Tryptophanyl-tRNA(Trp) + 0.040246 L-Tyrosyl-tRNA(Tyr) + 0.284577 L-Valyl-tRNA(Val) → TRNA charged with amino acids for peptide synthesis + 0.748399 TRNA(Ala) + 0.130805 TRNA(Arg) + 0.272689 TRNA Asn + 0.374015 TRNA(Asp) + 0.017197 TRNA(Cys) + 0.200228 TRNA(Gln) + 0.256058 TRNA (Glu) + 1.49896 TRNA(Gly) + 0.067143 TRNA(His) + 0.087361 TRNA(Ile) + 0.206491 TRNA(Leu) + 0.311404 TRNA(Lys) + 0.104726 TRNA(Met) + 0.13874 TRNA(Phe) + 0.256971 TRNA(Pro) + 0.317225 TRNA(Ser) + 0.349831 TRNA(Thr) + 0.087887 TRNA(Trp) + 0.040246 TRNA(Tyr) + 0.284577 TRNA(Val) in the cytosol. TRNA synthetase reactions, no gene assigned.
- CMP-3-deoxy-D-manno-octulosonate + Phospho-heptosyl-phospho-heptosyl-heptosyl-kdo2-lipidA → CMP + H+ + Inner core oligosaccharide lipid A (E coli) in the cytosol. MOAT3C_2, no gene assigned.
- NAD+ + 5-Oxopentanoate ⇌ Glutarate + NADH in the cytosol. OXPTNDH_1, encoded by KPN_00256 or KPN_04772.
- D Arabinose [periplasm] + H+ [periplasm] ⇌ D Arabinose [cytosol] + H+ [cytosol]. D-arabinose transport via proton symport (periplasm), encoded by ECW_m4619. MetaNetX MNXR97148.
- D Arabinose ⇌ D-Ribulose in the cytosol. L-fucose isomerase (EC 5.3.1.3), encoded by ECW_m2935. Rhea 13849, 13852; KEGG R01577; MetaNetX MNXR95909.
- Periplasmic lipid A binding protein + 1' Phosphoethanolamin lipidIVa → 1' Phosphoethanolamin lipidIVa in the periplasm. Phosphoethanolamine lipid IVa transport via vector periplasm to extracellular, encoded by (ECW_m3473 and ECW_m0791 and ECW_m0790) or (ECW_m3473 and ECW_m0791 and ECW_m0790 and ECW_m3471). MetaNetX MNXR138264.
- 3 Hydroxyphenylacetic acid [periplasm] + H+ [periplasm] → 3 Hydroxyphenylacetic acid [cytosol] + H+ [cytosol]. HPA permease, encoded by ECW_m2302. MetaNetX MNXR94898.
- Acetyl-ACP + Malonate → Acetate + Malonyl-[acyl-carrier protein] in the cytosol. Malonyl-ACP transferase (EC 2.3.1.187), encoded by KPN_01563. KEGG R08944; MetaNetX MNXR101328.
- H+ [periplasm] + Sulfate [periplasm] → H+ [cytosol] + Sulfate [cytosol]. Sulfate transport in via proton symport (periplasm to cytoplasm), encoded by ECSE_1256. Rhea 28575, 28574; MetaNetX MNXR104466.
- H2O + NMN → Phosphate + N Ribosylnicotinamide in the cytosol. Nicotinamide ribonucleotide phosphohydrolase (EC 3.1.3.5, 3.1.3.-), encoded by EKO11_4041. Rhea 30816, 30818; KEGG R02323; MetaNetX MNXR101970.
- D-Allose + ATP → ADP + D-Allose 6-phosphate + H+ in the cytosol. Allose kinase (EC 2.7.1.55), encoded by ECABU_c46380. KEGG R03576; MetaNetX MNXR95765.
- H2O + UTP → H+ + Phosphate + UDP in the cytosol. Nucleoside-triphosphatase (UTP) (EC 3.6.1.39, 3.6.1.5, 3.1.3.2, 3.6.1.15), encoded by SBO_4165. KEGG R00159; MetaNetX MNXR101933.
- L-alanine-D-glutamate [periplasm] + H+ [periplasm] → L-alanine-D-glutamate [cytosol] + H+ [cytosol]. L-alanyl-D-glutamate transport in via proton symport (periplasm), encoded by EcolC_1995 or EcolC_0220 or EcolC_3897 or EcolC_2946. Rhea 35123, 35126; MetaNetX MNXR101004.
- L-alanine-L-glutamate [periplasm] + H+ [periplasm] → L-alanine-L-glutamate [cytosol] + H+ [cytosol]. L-alanyl-L-glutamate transport in via proton symport (periplasm), encoded by EcolC_1995 or EcolC_0220 or EcolC_3897 or EcolC_2946. Rhea 35131, 35132; MetaNetX MNXR101006.
- Arsenate + 2 Reduced glutathione → Arsenite + Oxidized glutathione + H2O in the cytosol. Arsenate reductase (EC 1.20.4.1), encoded by ECIAI39_3995 and ECIAI39_2099. MetaNetX MNXR96113.
- Arsenite [cytosol] + ATP [cytosol] + H2O [cytosol] → ADP [cytosol] + Arsenite [periplasm] + H+ [cytosol] + Phosphate [cytosol]. Arsenite efflux via ATP hydrolysis (periplasm) (EC 3.6.3.16), encoded by BWG_RS17610. Rhea 11351, 11348; MetaNetX MNXR96072.
- ATP + H+ + Molybdopterin → Adenylated molybdopterin + Diphosphate in the cytosol. Molybdopterin adenylyltransferase (EC 2.7.7.75), encoded by UTI89_C0010. Rhea 31333, 31334; KEGG R09726; MetaNetX MNXR101730.
- 2 H+ + Molybdate + Adenylated molybdopterin → AMP + Copper + H2O + Molybdenum cofactor in the cytosol. Molybdenum cofactor synthase, encoded by C_RS04310. MetaNetX MNXR138626.
- Molybdenum cofactor + Adenylated molybdopterin → AMP + Bis-molybdenum cofactor + Copper in the cytosol. Bis-molybdenum cofactor synthase, encoded by C_RS04310. MetaNetX MNXR138144.
- GTP + H+ + Molybdenum cofactor → Molybdopterin guanine dinucleotide + Diphosphate in the cytosol. Molybdopterin guanine dinucleotide synthase, encoded by EcSMS35_4238 or (EcSMS35_4238 and EcSMS35_4237). MetaNetX MNXR138629.
- 2 H+ + Adenylated molybdopterin + Tungstate → AMP + Copper + H2O + Tungsten binding cofactor in the cytosol. Tungsten pterin cofactor synthase, encoded by C_RS04310. MetaNetX MNXR138920.
- Adenylated molybdopterin + Tungsten binding cofactor → AMP + Tungsten bispterin cofactor + Copper in the cytosol. Tungsten bispterin cofactor synthase, encoded by C_RS04310. MetaNetX MNXR138151.
- Tungsten bispterin cofactor + GTP + H+ → Tungsten bispterin cofactor mono-guanine dinucleotide + Diphosphate in the cytosol. Tungsten bispterin guanine dinucleotide synthase (single GDP), encoded by EcSMS35_4238 or (EcSMS35_4238 and EcSMS35_4237). MetaNetX MNXR96356.
- Tungsten bispterin cofactor mono-guanine dinucleotide + GTP + H+ → Tungsten bispterin cofactor guanine dinucleotide + Diphosphate in the cytosol. Tungsten bispterin guanine dinucleotide synthase, encoded by EcSMS35_4238 or (EcSMS35_4238 and EcSMS35_4237). MetaNetX MNXR96357.
- Myo-Inositol [periplasm] + Sodium [periplasm] → Myo-Inositol [cytosol] + Sodium [cytosol]. Na+/myo-inositol symporter (periplasm), encoded by EcSMS35_4044. MetaNetX MNXR100840.
- N-Acetyl-D-mannosamine + H2O + Phosphoenolpyruvate → N-Acetylneuraminate + Phosphate in the cytosol. N-Acetylneuraminate pyruvate-lyase (EC 2.5.1.56), encoded by EC55989_2295. Rhea 19275, 19273; KEGG R01804; MetaNetX MNXR95297.
- Glycerol → 3-Hydroxypropanal + H2O in the cytosol. Glycerol dehydratase (EC 4.2.1.30), encoded by ECUMN_2337 and ECUMN_2336 and ECUMN_2338. Rhea 19765, 19768; KEGG R01047; MetaNetX MNXR100324.
- H+ [periplasm] + S-Methyl-L-methionine [periplasm] → H+ [cytosol] + S-Methyl-L-methionine [cytosol]. S-methylmethionine permease (periplasm), encoded by EcDH1_3345. MetaNetX MNXR101658.
- L-Homocysteine + S-Methyl-L-methionine → H+ + 2 L-Methionine in the cytosol. Homocysteine Methyltransferase (EC 2.1.1.10), encoded by ECDH10B_0247. Rhea 26339, 26337; KEGG R11063; MetaNetX MNXR100578.
- Sucrose [periplasm] → Sucrose [cytosol]. Sucrose transport via permease, encoded by ECW_m2166. MetaNetX MNXR104641.
- H2O + Sucrose → D-Fructose + D-Glucose in the cytosol. Sucrose hydrolyzing enzyme (EC 3.2.1.26, 3.2.1.10, 2.4.1.9, 2.4.1.10, 3.2.1.48, 3.2.1.20, 2.4.1.4), encoded by ECSF_2568. KEGG R06087, R00801; MetaNetX MNXR104638.
- H2O + Sucrose 6-phosphate → D-Fructose + D-Glucose 6-phosphate in the cytosol. Beta-fructofuranosidase (EC 3.2.1.26), encoded by ECSF_2568. KEGG R03921; MetaNetX MNXR99590.
- H2O + Raffinose → D-Fructose + Melibiose in the cytosol. Raffinose hydrolyzing enzyme (EC 3.2.1.26), encoded by ECSF_2568. MetaNetX MNXR143330.
- 2(alpha-D-Mannosyl)-D-glycerate [periplasm] + Phosphoenolpyruvate [cytosol] → 2(alpha-D-Mannosyl-6-phosphate)-D-glycerate [cytosol] + Pyruvate [cytosol]. 2-O-alpha-mannosyl-D-glycerate transport via PEP:Pyr PTS (periplasm), encoded by ETEC_0741 and ETEC_2528 and ETEC_2529. MetaNetX MNXR101394.
- 4 Hydroxy 3 Nitro Phenylacetic acid + H2O → 4-Hydroxyphenylacetate + Ammonium in the cytosol. 4 hydroxy 3 nitrophenylacetate amidase, encoded by ECW_m2311. MetaNetX MNXR95003.
- ATP [cytosol] + H2O [cytosol] + KDO(2)-lipid IV(A) [periplasm] → ADP [cytosol] + H+ [cytosol] + KDO(2)-lipid IV(A) [extracellular space] + Phosphate [cytosol]. KDO(2)-lipid IV A transport via ABC system (periplasm to extracellular), encoded by SFV_3230 and SFV_3231 and SFV_3229 and SFV_4232 and SFV_4231. MetaNetX MNXR100900.
- ATP [cytosol] + Core oligosaccharide lipid A [periplasm] + H2O [cytosol] → ADP [cytosol] + Core oligosaccharide lipid A [extracellular space] + H+ [cytosol] + Phosphate [cytosol]. Core oligosaccharide lipid A transport via ABC system (periplasm to extracellular), encoded by SFV_3230 and SFV_3231 and SFV_3229 and SFV_4232 and SFV_4231. MetaNetX MNXR96845.
- ATP [cytosol] + Phosphoethanolamine KDO(2)-lipid (A) [periplasm] + H2O [cytosol] → ADP [cytosol] + Phosphoethanolamine KDO(2)-lipid (A) [extracellular space] + H+ [cytosol] + Phosphate [cytosol]. Phosphoethanolamine lipid A transport via ABC system (periplasm to extracellular), encoded by SFV_3230 and SFV_3231 and SFV_3229 and SFV_4232 and SFV_4231. MetaNetX MNXR97922.
- ATP [cytosol] + H2O [cytosol] + KDO(2)-lipid (A) [periplasm] → ADP [cytosol] + H+ [cytosol] + KDO(2)-lipid (A) [extracellular space] + Phosphate [cytosol]. Lipid A transport via ABC system (periplasm to extracellular), encoded by SFV_3230 and SFV_3231 and SFV_3229 and SFV_4232 and SFV_4231. MetaNetX MNXR101083.
- ATP [cytosol] + (enterobacterial common antigen)x4 core oligosaccharide lipid A [periplasm] + H2O [cytosol] → ADP [cytosol] + (enterobacterial common antigen)x4 core oligosaccharide lipid A [extracellular space] + H+ [cytosol] + Phosphate [cytosol]. Enterobacterial common antigen (x4) core oligosaccharide lipid A transport via ABC system (periplasm to extracellular), encoded by SFV_3230 and SFV_3231 and SFV_3229 and SFV_4232 and SFV_4231. MetaNetX MNXR97871.
- 4-Amino-4-deoxy-L-arabinose modified core oligosaccharide lipid A [periplasm] + ATP [cytosol] + H2O [cytosol] → 4-Amino-4-deoxy-L-arabinose modified core oligosaccharide lipid A [extracellular space] + ADP [cytosol] + H+ [cytosol] + Phosphate [cytosol]. Arabinose modified core oligosaccharide lipid A transport via ABC system (periplasm to extracellular), encoded by SFV_3230 and SFV_3231 and SFV_3229 and SFV_4232 and SFV_4231. MetaNetX MNXR95378.
- ATP [cytosol] + H2O [cytosol] + Cold adapted KDO(2)-lipid (A) [periplasm] → ADP [cytosol] + H+ [cytosol] + Cold adapted KDO(2)-lipid (A) [extracellular space] + Phosphate [cytosol]. Cold lipid A transport via ABC system (periplasm to extracellular), encoded by SFV_3230 and SFV_3231 and SFV_3229 and SFV_4232 and SFV_4231. MetaNetX MNXR96766.
- ATP [cytosol] + Core oligosaccharide lipid A diphosphate [periplasm] + H2O [cytosol] → ADP [cytosol] + Core oligosaccharide lipid A diphosphate [extracellular space] + H+ [cytosol] + Phosphate [cytosol]. Core oligosaccharide lipid A diphosphate transport via ABC system (periplasm to extracellular), encoded by SFV_3230 and SFV_3231 and SFV_3229 and SFV_4232 and SFV_4231. MetaNetX MNXR96843.
- 5,6-dihydrouracil + NAD+ ⇌ H+ + NADH + Uracil in the cytosol. Dihydrouracil dehydrogenase (NAD) (EC 1.3.1.1), encoded by b2147 and SBO_0995. Rhea 20189, 20192; KEGG R00977; MetaNetX MNXR97816.
- ATP + H+ + Octanoate (n-C8:0) → AMP + Octanoate (protein bound) + Diphosphate in the cytosol. Octanoate non-lipoylated apo domain ligase, encoded by ECP_4770. MetaNetX MNXR102155.
- ATP + Lipoate → Lipoyl-AMP + Diphosphate in the cytosol. Lipoate-ATP adenylate transferase (EC 6.3.1.20, 2.7.7.63), encoded by ECP_4770. Rhea 12914, 12915; KEGG R07770; MetaNetX MNXR101081.
- Lipoyl-AMP → AMP + Lipoate (protein bound) in the cytosol. Lipoyl-adenylate protein ligase, encoded by ECP_4770. MetaNetX MNXR101080.
- O2 + Phenylpyruvate → 2-Hydroxyphenylacetate + CO2 in the cytosol. Phenylpyruvate:oxygen oxidoreductase (hydroxylating,decarboxylating) (EC 1.13.11.27), encoded by SbBS512_E3135. Rhea 31107, 31109; KEGG R01372; MetaNetX MNXR126511.
- Chloramphenicol [periplasm] + H+ [periplasm] → Chloramphenicol [extracellular space] + H+ [cytosol]. Chloramphenicol transport via TolC system, encoded by ECH74115_0553 and ECH74115_3691 and ECH74115_4349. MetaNetX MNXR96809.
- H+ [periplasm] + Minocycline [periplasm] → H+ [cytosol] + Minocycline [extracellular space]. Minocycline transport via TolC system, encoded by ECH74115_0553 and ECH74115_3691 and ECH74115_4349. MetaNetX MNXR101583.
- H+ [periplasm] + Novobiocin [periplasm] → H+ [cytosol] + Novobiocin [extracellular space]. Novobiocin transport via TolC system, encoded by ECH74115_0553 and ECH74115_3691 and ECH74115_4349. MetaNetX MNXR102009.
- H+ [periplasm] + Rifampin [periplasm] → H+ [cytosol] + Rifampin [extracellular space]. Rifampin transport via TolC system, encoded by ECH74115_0553 and ECH74115_3691 and ECH74115_4349. MetaNetX MNXR104015.
- H+ [periplasm] + Tetracycline [periplasm] → H+ [cytosol] + Tetracycline [extracellular space]. Tetracycline transport via TolC system, encoded by ECH74115_0553 and ECH74115_3691 and ECH74115_4349. MetaNetX MNXR104977.
- Fusidic acid [periplasm] + H+ [periplasm] → Fusidic acid [extracellular space] + H+ [cytosol]. Fusidic acid transport via TolC system, encoded by ECH74115_0553 and ECH74115_3691 and ECH74115_4349. MetaNetX MNXR99718.
- 4 H+ + SufBCD with bound [2Fe-2S] cluster → [2Fe-2S] iron-sulfur cluster + SufBCD scaffold complex in the cytosol. SUF [2Fe-2S] Transfer, encoded by SFV_1707 and SFV_1706 and SFV_1705 and SFV_1704. MetaNetX MNXR104152.
- FADH2 + 2 H+ + SufBCD with two bound [2Fe-2S] clusters → FAD + SufBCD with bound [4Fe-4S] cluster in the cytosol. SUF [4Fe-4S] Reduction, encoded by SFV_1706 and SFV_1705 and SFV_1704. MetaNetX MNXR104171.
- 4 H+ + SufBCD with bound [4Fe-4S] cluster → [4Fe-4S] iron-sulfur cluster + SufBCD scaffold complex in the cytosol. SUF [4Fe-4S] Transfer, encoded by SFV_1707 and SFV_1706 and SFV_1705 and SFV_1704. MetaNetX MNXR104172.
- Succinyl-CoA → (R)-Methylmalonyl-CoA in the cytosol. Methylmalonyl-CoA mutase (EC 5.4.99.2), encoded by ECIAI39_3331. Rhea 22891, 22888; KEGG R00833; MetaNetX MNXR101661.
- 6,7-Dihydropteridine + 3 H+ + NADPH → NADP+ + 5,6,7,8-tetrahydropteridine in the cytosol. Dihydropteridine reductase (EC 1.5.1.34), encoded by ECIAI39_0553. Rhea 17867, 17866; KEGG R07355; MetaNetX MNXR97443.
- 6,7-Dihydropteridine + 3 H+ + NADH → NAD+ + 5,6,7,8-tetrahydropteridine in the cytosol. Dihydropteridine reductase (NADH) (EC 1.5.1.34), encoded by ECIAI39_0553. Rhea 17871, 17869; KEGG R07354; MetaNetX MNXR97444.
- 4-Aminobutanal + H2O + NADP+ → 4-Aminobutanoate + 2 H+ + NADPH in the cytosol. 4-Aminobutyraldehyde:NAD+ oxidoreductase (EC 1.2.1.3), encoded by ECW_m2812. Rhea 30803, 30806; KEGG R01986; MetaNetX MNXR94991.
- D-Glyceraldehyde + H2O + NAD+ → (R)-Glycerate + 2 H+ + NADH in the cytosol. D-Glyceraldehyde dehydrogenase (EC 1.2.1.3), encoded by ECW_m2812. Rhea 30786, 30783; KEGG R01752; MetaNetX MNXR100310.
- Formaldehyde + D-Ribulose 5-phosphate → Arabino-3-hexulose-6-P in the cytosol. Ribulose-5-P Synthetase, encoded by ECUMN_2963. MetaNetX MNXR104115.
- Urocanate → 4-Imidazolone-5-propanoate in the cytosol. URCN_2, encoded by KPN_00795.
- CoA + (S)-Methylmalonate semialdehyde + NAD+ → CO2 + NADH + Propanoyl-CoA in the cytosol. (S)-Methylmalonate semialdehyde:NAD+ oxidoreductase (CoA-propanoylating) (EC 1.2.1.27), encoded by ECED1_0300. Rhea 31049, 31050; KEGG R00935; MetaNetX MNXR101666.
- S-Adenosyl-L-methionine + L-Homocysteine → S-Adenosyl-L-homocysteine + H+ + L-Methionine in the cytosol. Homocysteine S-methyltransferase (EC 2.1.1.10), encoded by ECDH10B_0247. Rhea 21820, 21823; KEGG R00650; MetaNetX MNXR100577.
- Cellobiose [extracellular space] ⇌ Cellobiose [periplasm]. Cellobiose transport transport via diffusion extracellular to periplasm, encoded by ECW_m1249 or ECW_m1790 or ECW_m0464. MetaNetX MNXR96760.
- Penicillin G [extracellular space] ⇌ Penicillin G [periplasm]. Penicillin transport via outer membrane porin, encoded by ECW_m1249 or ECW_m1790 or ECW_m0464. MetaNetX MNXR102484.
- H2O + Penicillin G ⇌ 6 Aminopenicillanic acid + H+ + Phenylacetic acid in the periplasm. PENAM_1, encoded by ECW_m2311.
- 4-Hydroxyphenylacetate [extracellular space] ⇌ 4-Hydroxyphenylacetate [periplasm]. 4-hydroxyphenylacetate transport via diffusion (extracellular to periplasm), encoded by ECW_m1249 or ECW_m1790 or ECW_m0464. MetaNetX MNXR95054.
- S-Adenosyl-L-methionine + NADPH + L-Tyrosine → P-Cresol + 5'-Deoxyadenosine + Dehydroglycine + H+ + L-Methionine + NADP+ in the cytosol. Tyrosine lyase (EC 4.1.99.19), encoded by BWG_RS20190. Rhea 26361, 26363; MetaNetX MNXR104993.
- H+ + NADH + Succinic semialdehyde ⇌ Gamma-hydroxybutyrate + NAD+ in the cytosol. Gamma-hydroxybutyrate dehydrogenase (NADH) (EC 1.1.1.61), encoded by BWG_RS19625. Rhea 23948, 23950; KEGG R01644; MetaNetX MNXR100140.
- 2,3-dehydroadipyl-CoA + H2O → (3S)-3-Hydroxyadipyl-CoA in the cytosol. 2,3-dehydroadipyl-CoA hydratase (EC 4.2.1.17), encoded by C_RS22640 or C_RS13690. Rhea 34864, 34866; MetaNetX MNXR97357.
- Hexadecenoyl-CoA (n-C16:1CoA) ⇌ Trans-Hexadec-2-enoyl-CoA in the cytosol. 3-cis-2-trans-enoyl-CoA isomerase (EC 5.3.3.8), encoded by C_RS22640. MetaNetX MNXR96941.
- Tetradecenoyl-CoA (n-C14:1CoA) ⇌ Trans-Tetradec-2-enoyl-CoA in the cytosol. 3-cis-2-trans-enoyl-CoA isomerase (EC 5.3.3.8), encoded by C_RS22640. MetaNetX MNXR96940.
- Octadecenoyl-CoA (n-C18:1CoA) ⇌ Trans-Octadec-2-enoyl-CoA in the cytosol. 3-cis-2-trans-enoyl-CoA isomerase (EC 5.3.3.8), encoded by C_RS22640. MetaNetX MNXR96942.
- 3-Oxooctadecanoyl-CoA + H+ + NADH ⇌ (S)-3-Hydroxyoctadecanoyl-CoA + NAD+ in the cytosol. 3-hydroxyacyl-CoA dehydrogenase (3-oxooctadecanoyl-CoA), peroxisomal (EC 1.1.1.35), encoded by C_RS22640 or C_RS13690. MetaNetX MNXR100549.
- Guanosine 3'-diphosphate 5'-triphosphate + H2O → GTP + Diphosphate in the cytosol. Guanosine 3'-diphosphate 5'-triphosphate 3'-diphosphatase (EC 3.1.7.2), encoded by E2348C_RS20985. Rhea 33058, 33057; MetaNetX MNXR100094.
- 2-Dehydro-L-gulonate + H+ + NADPH → D-Gluconate + NADP+ in the cytosol. 2-Dehydro-L-gulonate reductase to gluconate (NADPH), encoded by BWG_RS17900. MetaNetX MNXR94786.
- 2-Dehydro-L-gulonate + H+ + NADH → D-Gluconate + NAD+ in the cytosol. 2-Dehydro-L-gulonate reductase to gluconate (NADH), encoded by BWG_RS17900. MetaNetX MNXR94785.
- ATP [cytosol] + Glycerol 2-phosphate [periplasm] + H2O [cytosol] → ADP [cytosol] + Glycerol 2-phosphate [cytosol] + H+ [cytosol] + Phosphate [cytosol]. Sn-Glycerol 2-phosphate transport via ABC system (periplasm), encoded by BWG_RS17330 and BWG_RS17335 and BWG_RS17320 and BWG_RS17325. Rhea 34761, 34759; MetaNetX MNXR100318.
- Bis-molybdopterin mono-guanine dinucleotide + GTP + H+ → Bis-molybdopterin guanine dinucleotide + Diphosphate in the cytosol. Bis-molybdopterin guanine dinucleotide synthase, encoded by EcSMS35_4238 or (EcSMS35_4238 and EcSMS35_4237). MetaNetX MNXR96316.
- 2 Deoxy D glucose [periplasm] + Phosphoenolpyruvate [cytosol] → 2 Deoxy D glucose 6 phosphate [cytosol] + Pyruvate [cytosol]. 2-Deoxy-D-glucose transport via PEP:Pyr PTS (periplasm), encoded by (Crr and PtsG and PtsH and PtsI) or (ManX and ManY and ManZ and PtsH and PtsI) or (Crr and None and PtsH and PtsI).
- D Galactosamine [periplasm] + 2 H+ [cytosol] + Phosphoenolpyruvate [cytosol] → D Galactosamine 6 phosphate [cytosol] + Pyruvate [cytosol]. GALAMptspp, encoded by (Crr and PtsG and PtsH and PtsI) or (ManX and ManY and ManZ and PtsH and PtsI) or (Crr and None and PtsH and PtsI).
- H+ + Ammonia + 5-Phospho-alpha-D-ribose 1-diphosphate → Diphosphate + 5-Phospho-beta-D-ribosylamine in the cytosol. PRBT, encoded by TrpD.
- Hydrogen cyanide + Thiosulfate → H+ + Sulfite + Thiocyanate in the cytosol. Cyanide sulfurtransferase (EC 2.8.1.1), encoded by GlpE. Rhea 16883, 16884; KEGG R01931; MetaNetX MNXR138187.
- Flavodoxin (oxidized) - obsolete + H+ + NADPH → Flavodoxin (reduced) - obsolete + NADP+ in the cytosol. Flavodoxin reductase (NADPH) (EC 1.19.1.1), encoded by (FldA and Fpr) or (FldB and Fpr). KEGG R11485; MetaNetX MNXR99598.
- Periplasmic protein disulfide isomerase I (reduced) [periplasm] + Menaquinone 8 [cytosol] → Periplasmic protein disulfide isomerase I (oxidized) [periplasm] + Menaquinol 8 [cytosol]. DsbA protein reoxidation reaction (anaerobic), encoded by DsbA and DsbB. MetaNetX MNXR97792.
- H+ + Menaquinol 8 + Trimethylamine N-oxide → H2O + Menaquinone 8 + Trimethylamine in the cytosol. Trimethylamine N-oxide reductase (menaquinol 8), encoded by EcSMS35_1613 and ynfF and EcSMS35_1611 and EcSMS35_1610. Rhea 29281, 29282; MetaNetX MNXR104878.
- Menaquinol 8 + Selenate → H2O + Menaquinone 8 + Selenite in the cytosol. Selenate reductase, encoded by EcSMS35_1613 and ynfF and EcSMS35_1611 and EcSMS35_1610. Rhea 34939, 34940; MetaNetX MNXR104323.
- H+ [periplasm] + Lactose [periplasm] ⇌ H+ [cytosol] + Lactose [cytosol]. Lactose transport via proton symport (periplasm), encoded by ECSF_0314. Rhea 28869, 28868; MetaNetX MNXR101025.
- H+ [periplasm] + Lactose [cytosol] → H+ [cytosol] + Lactose [periplasm]. Lactose transport via proton aniport (periplasm), encoded by BWG_RS18465 or BWG_RS00360 or BWG_RS07470. Rhea 28864, 28866; MetaNetX MNXR101026.
- H2O + Lactose → D-Galactose + D-Glucose in the periplasm. B-galactosidase (EC 3.2.1.23, 3.2.1.108), encoded by G2583_2669. Rhea 10077, 10078; KEGG R06114, R01100; MetaNetX MNXR101000.
- L-Glutamate + H2O + NAD+ ⇌ 2-Oxoglutarate + H+ + NADH + Ammonium in the cytosol. Glutamate dehydrogenase  NAD (EC 1.4.1.3, 1.4.1.2, 1.4.1.4), encoded by KPN_01210 or KPN_01492. Rhea 15135, 15136; KEGG R00243; MetaNetX MNXR100085.
- 2-Oxoglutarate + L-Tryptophan ⇌ L-Glutamate + Indolepyruvate C11H8NO3 in the cytosol. Tryptophan transaminase (EC 2.6.1.27), encoded by BWG_RS20880. Rhea 14095, 14094; KEGG R00684; MetaNetX MNXR104947.

Genes: DsbA, DsbB, DsbC, DsbD, TrxA, TrxC, DsbG, GrxC, GrxA, YdhD, GrxB, YadF, PSLT046, SelD, SodA, SodB, SodC, AhpF, AhpC, None, ArcC, KatE, KatG, CysM, BtuE, HpaG, STM4431, STM4432, Lnt, Lpp, PtpS, KPN_00256, KPN_04772, ECW_m4619, ECW_m3473, ECW_m0791, ECW_m0790, ECW_m3471, ECW_m2302, ECW_m2300, KPN_01563, ECSE_1256, EKO11_4041, ECABU_c46380, SBO_4165, SSON_2398, SSON_4018, SSON_2283, ECSF_0314, EcolC_1995, EcolC_0220, EcolC_3897, EcolC_2946, G2583_2669, ECIAI39_3995, ECIAI39_2099, UTI89_C0010, EcSMS35_4044, EC55989_2295, ECUMN_2337, ECUMN_2336, ECUMN_2338, EcDH1_3345, ECW_m2166, ECSF_2568, ETEC_0741, ETEC_2528, ETEC_2529, ECW_m2311, SFV_3230, SFV_3231, SFV_3229, SFV_4232, SFV_4231, b2147, SBO_0995, ECW_m2935, ECP_4770, SbBS512_E3135, ECH74115_0553, ECH74115_3691, ECH74115_4349, SFV_1707, SFV_1706, SFV_1705, SFV_1704, ECIAI39_3331, KPN_01210, KPN_01492, ECIAI39_0553, ECW_m2812, ECUMN_2963, KPN_00795, ECED1_0300, ECDH10B_0247, ECW_m1249, ECW_m1790, ECW_m0464, BWG_RS20190, BWG_RS19625, BWG_RS18465, BWG_RS00360, BWG_RS07470, C_RS22640, C_RS13690, E2348C_RS20985, BWG_RS20880, BWG_RS17610, BWG_RS17900, C_RS04310, BWG_RS17330, BWG_RS17335, BWG_RS17320, BWG_RS17325, EcSMS35_4238, EcSMS35_4237, EcSMS35_1613, ynfF, EcSMS35_1611, EcSMS35_1610, Crr, PtsG, PtsH, PtsI, ManX, ManY, ManZ, TrpD, GlpE, FldA, Fpr, FldB